Organism: Stenotrophomonas maltophilia (strain K279a)

Member: Bifunctional protein GlmU, gene glmU (Smlt4108), UniProt B2FHY5, EC 2.7.7.23, 2.3.1.157
  alpha-D-glucosamine 1-phosphate + acetyl-CoA = N-acetyl-alpha-D-glucosamine 1-phosphate + CoA + H(+) [RHEA:13725]
  N-acetyl-alpha-D-glucosamine 1-phosphate + UTP + H(+) = UDP-N-acetyl-alpha-D-glucosamine + diphosphate [RHEA:13509]
  Cofactors: Mg(2+)
  Location: Cytoplasm
  Function: Catalyzes the last two sequential reactions in the de novo biosynthetic pathway for UDP-N-acetylglucosamine (UDP-GlcNAc). The C-terminal domain catalyzes the transfer of acetyl group from acetyl coenzyme A to glucosamine-1-phosphate (GlcN-1-P) to produce N-acetylglucosamine-1-phosphate (GlcNAc-1-P), which is converted into UDP-GlcNAc by the transfer of uridine 5-monophosphate (from uridine 5-triphosphate), a reaction catalyzed by the N-terminal domain.
  Evidence for the pathway: by sequence model

Pathway: LPS lipid A biosynthesis (bacterial outer membrane biogenesis) in Stenotrophomonas maltophilia (strain K279a).
